Definition of the early fracture healing pathwaySchematic detailing the role of the early inflammatory pathway in fracture healing
Low-dose TNF augments fracture healing in normal and osteoporotic bone by up-regulating the innate immune response. James K Chan, et al. EMBO Mol Med. 2015 May;7(5):547-561. PMC4492816, Figure 6

Definition of the early fracture healing pathwaySchematic detailing the role of the early inflammatory pathway in fracture healing. Addition of local rhTNF promotes the recruitment of neutrophils and monocytes via up-regulation of CCL2, leading to augmentation of fracture repair.

Possible Homo sapiens genes, matched automatically to the figure's text: CCR2, CCL2, TNF, OSM
